EC 1.17.1.9: formate dehydrogenase (BRENDA) (part 4 of 8)
Reaction: formate + NAD+ = CO2 + NADH + H+

Schirwitz, K.; Schmidt, A.; Lamzin, V.S. High-resolution structures of formate dehydrogenase from Candida boidinii (2007), Protein Sci., 16, 1146-1156.
Organisms: [Candida] boidinii
Protein: FDH1 (O13437)
Substrates and products: formate + NAD+ -> CO2 + NADH + H+
Cofactors: NAD+
KM: 5 mM for formate (mutant enzyme K328V, at 20°C, after 2 weeks or 4 months of enzyme storage); 16 mM for formate (mutant enzyme K47E, at 20°C, after 2 weeks of enzyme storage); 20 mM for formate (mutant enzyme K47E, at 20°C, after 4 months of enzyme storage); 20 mM for formate (native wild type enzyme, at 20°C, after 2 weeks of enzyme storage); 25 mM for NAD+ (mutant enzyme K328V, at 20°C, after 2 weeks of enzyme storage); 25 mM for NAD+ (mutant enzyme K47E, at 20°C, after 2 weeks of enzyme storage); 30 mM for NAD+ (mutant enzyme K328V, at 20°C, after 4 months of enzyme storage); 35 mM for formate (native wild type enzyme, at 20°C, after 4 months of enzyme storage); 40 mM for NAD+ (mutant enzyme K47E, at 20°C, after 4 months of enzyme storage); 50 mM for NAD+ (native wild type enzyme, at 20°C, after 2 weeks of enzyme storage); 90 mM for NAD+ (native wild type enzyme, at 20°C, after 4 months of enzyme storage)
Variants: K328V (the mutation improves the crystallizability of the protein and also the catalytic properties and the stability of the enzyme, the specific activity of freshly prepared mutant is similar to that of wild type and native protein); K47E (the mutation improves the crystallizability of the protein and also the catalytic properties and the stability of the enzyme, the specific activity of freshly prepared mutant is similar to that of wild type and native protein)
Subunits: homodimer (x-ray crystallography)
Thermal stability: 55 °C (at 55°C, where native FDH loses 50% activity within 20 min incubation due to heat inactivation, the mutants preserve 84% (K47E) and 70% (K328V) residual activity)
Storage: 4°C, native enzyme in 150 mM NaCl in 20 mM bis-Tris-propane pH 7.4, 1 day, no loss of activity; 4°C, native enzyme in 150 mM NaCl in 20 mM bis-Tris-propane pH 7.4, 2 weeks, 29% loss of activity; 4°C, native enzyme in 150 mM NaCl in 20 mM bis-Tris-propane pH 7.4, 4 months, 86% loss of activity
Crystal structure: sitting drop vapour diffusion method with 0.1 M sodium-cacodylate pH 6.5, 0.15 M ammonium sulfate, 30% (w/v) PEG 8K (mutant K47E), and 0.1 M sodium cacodylate pH 6.0, 0.2 M ammonium sulfate, and 32.5% (w/v) PEG 8K (mutant K328V)
Cloning: expressed in Escherichia coli Rosetta(DE3)-pLysS cells
Purification: AMP-Sepharose column chromatography and Superdex 200 gel filtration
Names used: FDH; NAD+-dependent formate dehydrogenase

Andreadeli, A.; Flemetakis, E.; Axarli, I.; Dimou, M.; Udvardi, M.K.; Katinakis, P.; Labrou, N.E. Cloning and characterization of Lotus japonicus formate dehydrogenase: a possible correlation with hypoxia (2009), Biochim. Biophys. Acta, 1794, 976-984.
Organisms: Lotus japonicus
Protein: fdh (B6VPZ9)
Substrates and products: formate + NAD+ -> CO2 + NADH + H+ (FDH1 exhibits absolute specificity for formate and NAD+); formate + NADP+ -> CO2 + NADPH (FDH1 uses NADP+ with low specificity compared to NAD+)
Cofactors: NAD+ (FDH1 shows activity using NAD+ or NADP+, FDH1 is highly specific to NAD+ compared to NADP+); NADP+ (FDH1 shows activity using NAD+ or NADP+, FDH1 is highly specific to NAD+ compared to NADP+)
KM: 0.0259 mM for NAD+ (in 0.1 M potassium phosphate buffer, pH 7.5, at 30°C); 6.1 mM for formate (in 0.1 M potassium phosphate buffer, pH 7.5, at 30°C); 29.5 mM for NADP+ (in 0.1 M potassium phosphate buffer, pH 7.5, at 30°C)
kcat: 0.005 s-1 for NADP+ (in 0.1 M potassium phosphate buffer, pH 7.5, at 30°C); 1.2 s-1 for NAD+ (in 0.1 M potassium phosphate buffer, pH 7.5, at 30°C); 1.3 s-1 for formate (in 0.1 M potassium phosphate buffer, pH 7.5, at 30°C)
Source tissue: root nodule (detected in cells of the root vascular bundle adjacent to nodule, higher mRNA levels are detected in developing green seedpods and during the early stages of nodule development)
Cloning: expressed in Escherichia coli BL21(DE3) cells
Purification: Cibacron blue 3GA-Sepharose column chromatography
Names used: FDH1

Leopoldini, M.; Chiodo, S.; Toscano, M.; Russo, N. Reaction mechanism of molybdoenzyme formate dehydrogenase (2008), Chemistry, 14, 8674-8681.
Organisms: Escherichia coli
Protein: fdhF (P07658)
Metals and ions: Molybdenum molybdoenzyme
Names used: Fdh-H isozyme; Fdh-N isozyme; FDH-O isozyme

Ordu, E.B.; Cameron, G.; Clarke, A.R.; Karagueler, N.G. Kinetic and thermodynamic properties of the folding and assembly of formate dehydrogenase (2009), FEBS Lett., 583, 2887-2892.
Organisms: [Candida] methylica
Substrates and products: formate + NAD+ -> CO2 + NADH + H+
Cofactors: NAD+
Subunits: monomer (1 * 42000, SDS-PAGE)
Molecular weight: 42000 Da (monomer, SDS-PAGE)
Renaturation: in 4 M guanidine hydrochloride and 20 mM dithiothreitol, 20 mM Tris pH 8, at 25°C, for 2 h
Names used: FDH

Mori, H.; Ohmori, R. Determination of formate using immobilized formate dehydrogenase in a flow system and its application to analyze the formate content of foodstuffs (2008), J. Health Sci., 54, 212-215.
Organisms: [Candida] boidinii
Substrates and products: formate + NAD+ -> CO2 + NADH + H+
Cofactors: NAD+
pH optimum: 7 (maximum peak area due to NADH, in 0.1 M PIPES buffer)
Names used: FDH

Kratzer, R.; Pukl, M.; Egger, S.; Nidetzky, B. Whole-cell bioreduction of aromatic alpha-keto esters using Candida tenuis xylose reductase and Candida boidinii formate dehydrogenase co-expressed in Escherichia coli (2008), Microb. Cell Fact., 7, 37.
Organisms: [Candida] boidinii
Substrates and products: formate + NAD+ -> CO2 + NADH + H+
Cofactors: NAD+
Specific activity: 0.18 µmol/min/mg (native enzyme in 200 mM sodium formate and 2 mM NAD+, at 25°C, the specific activity of FDH is insensitive to changes in any of the two cultivation parameters); 1.4 µmol/min/mg (recombinant enzyme, in 200 mM sodium formate and 2 mM NAD+, at 25°C)
Cloning: expressed in Escherichia coli BL21(DE3) cells
Names used: FDH

Shabalin, I.G.; Filippova, E.V.; Polyakov, K.M.; Sadykhov, E.G.; Safonova, T.N.; Tikhonova, T.V.; Tishkov, V.I.; Popov, V.O. Structures of the apo and holo forms of formate dehydrogenase from the bacterium Moraxella sp. C-1: towards understanding the mechanism of the closure of the interdomain cleft (2009), Acta Crystallogr. Sect. D, 65, 1315-1325.
Organisms: Moraxella sp.
Protein: O08375
Substrates and products: formate + NAD+ -> CO2 + NADH + H+
Cofactors: NAD+
Inhibitors (-): azide
KM: 0.08 mM for NAD+ (in 0.1 M potassium phosphate buffer pH 7.0, at 30°C); 7.7 mM for formate (in 0.1 M potassium phosphate buffer pH 7.0, at 30°C)
kcat: 7.3 s-1 for formate (in 0.1 M potassium phosphate buffer pH 7.0, at 30°C)
Crystal structure: hanging drop vapor diffusion method, using 2.3 M ammonium sulfate in 0.1 M bis Tris buffer pH 6.5 (for the holoenzyme bound to NAD+ and azide) or 2.2 M ammonium sulfate and 2% (w/v) PEG 400 in 0.1 M HEPES buffer pH 7.5 (for the apoenzyme)
Cloning: expressed in Escherichia coli TG1 cells
Purification: phenyl Sepharose column chromatography and Sephacryl S-200 gel filtration
Names used: FDH; NAD+-dependent formate dehydrogenase

Hou, J.; Scalcinati, G.; Oldiges, M.; Vemuri, G.N. Metabolic impact of increased NADH availability in Saccharomyces cerevisiae (2010), Appl. Environ. Microbiol., 76, 851-859.
Organisms: Saccharomyces cerevisiae, Saccharomyces cerevisiae CEN.PK113-7D
Substrates and products: formate + NAD+ -> CO2 + NADH + H+ [Saccharomyces cerevisiae, Saccharomyces cerevisiae CEN.PK113-7D]
Cofactors: NAD+ [Saccharomyces cerevisiae]
Localisation: cytosol [Saccharomyces cerevisiae]
Cloning: expressed in Saccharomyces cerevisiae strain CEN.PK1001-71C [Saccharomyces cerevisiae]
Names used: FDH1 [Saccharomyces cerevisiae]; NAD+-dependent formate dehydrogenase [Saccharomyces cerevisiae]

Lu, Y.; Zhao, H.; Zhang, C.; Lai, Q.; Wu, X.; Xing, X.H. Alteration of hydrogen metabolism of ldh-deleted Enterobacter aerogenes by overexpression of NAD+-dependent formate dehydrogenase (2010), Appl. Microbiol. Biotechnol., 86, 255-262.
Organisms: no activity in Enterobacter aerogenes, [Candida] boidinii
Protein: FDH1 (O13437) [[Candida] boidinii]
Substrates and products: formate + NAD+ -> CO2 + NADH + H+ [[Candida] boidinii]
Cofactors: NAD+ [[Candida] boidinii]
Specific activity: 310 µmol/min/mg (recombinant enzyme, at pH 7.5 and 30°C) [[Candida] boidinii]; 439 µmol/min/mg (native enzyme, at pH 7.5 and 30°C) [[Candida] boidinii]
Cloning: expressed in Enterobacter aerogenes strain IAM1183 [[Candida] boidinii]
Names used: FDH1 [[Candida] boidinii]; NAD+-dependent formate dehydrogenase [[Candida] boidinii]

Lu, Y.; Zhao, H.; Zhang, C.; Lai, Q.; Wu, X.; Xing, X.H. Expression of NAD+-dependent formate dehydrogenase in Enterobacter aerogenes and its involvement in anaerobic metabolism and H2 production (2009), Biotechnol. Lett., 31, 1525-1530.
Organisms: [Candida] boidinii
Protein: FDH1 (O13437)
Substrates and products: formate + NAD+ -> CO2 + NADH + H+
Cofactors: NAD+
Cloning: expressed in Enterobacter aerogenes strain IAM118
Names used: FDH1; NAD+-dependent formate dehydrogenase

Yoshimoto, M.; Yamashita, T.; Yamashiro, T. Stability and reactivity of liposome-encapsulated formate dehydrogenase and cofactor system in carbon dioxide gas-liquid flow (2010), Biotechnol. Prog., 26, 1047-1053.
Organisms: [Candida] boidinii
Substrates and products: formate + NAD+ -> CO2 + NADH + H+
Cofactors: NAD+
Molecular weight: 74000 Da
pI: 5.4
Stability: the activities of liposomal FDH/cofactor systems are highly stable in the airlift regardless of the type of gas phase, whereas free FDH is deactivated in the airlift especially at high superficial gas velocity with CO2 bubbles (after 360 min at 45°C)
Names used: FDH

Schmidt, T.; Michalik, C.; Zavrel, M.; Spiess, A.; Marquardt, W.; Ansorge-Schumacher, M.B. Mechanistic model for prediction of formate dehydrogenase kinetics under industrially relevant conditions (2010), Biotechnol. Prog., 26, 73-78.
Organisms: [Candida] boidinii
Substrates and products: formate + NAD+ -> CO2 + NADH + H+
Cofactors: NAD+
Inhibitors (-): NAD+; NADH
Ki: 0.1175 mM for NADH (at pH 7.5, 25°C); 78.14 mM for NAD+ (at pH 7.5, 25°C)
KM: 0.03839 mM for NAD+ (at pH 7.5, 25°C); 0.472 mM for formate (at pH 7.5, 25°C)
Application: biotechnology (FDH from Candida boidinii is an important biocatalyst for the regeneration of the cofactor NADH in industrial enzyme-catalyzed reductions)
Names used: FDH

Bekhouche, M.; Doumeche, B.; Blum, L. Chemical modifications by ionic liquid-inspired cations improve the activity and the stability of formate dehydrogenase in [MMIm][Me2PO4] (2010), J. Mol. Catal. B, 65, 73-78.
Organisms: [Candida] boidinii
Protein: FDH1 (O13437)
Substrates and products: formate + NAD+ -> CO2 + NADH + H+
Cofactors: NAD+
Inhibitors (-): dimethylimidazolium dimethyl phosphate (FDh is inactivated and unstable in the presence of high concentration (above 50%) of the water soluble dimethylimidazolium dimethyl phosphate ionic liquid)
Stability: after modification with either cholinium, hydroxyethyl-methylimidazolium, or hydroxypropyl-methylimidazolium cations, the FDH still presents 30-45% of activity in aqueous buffer in 70% (v/v) dimethylimidazolium dimethyl phosphate while the native enzyme is inactive at this ionic liquid concentration. The half-life of the modified enzyme is also increased by a 5fold factor after modification by cholinium (9 days) and by a 3fold factor after modification by hydroxyethyl-methylimidazolium or hydroxypropyl-methylimidazolium cations (6 and 5 days respectively) in aqueous solution. The half-life of the wild type FDH in aqueous solution is 1.5 days. When stored in 37.5% (v/v) dimethylimidazolium dimethyl phosphate, both modified and unmodified FDH have an increased half-life of 6-9 days
Names used: FDH

Bandaria, J.N.; Dutta, S.; Nydegger, M.W.; Rock, W.; Kohen, A.; Cheatum, C.M. Characterizing the dynamics of functionally relevant complexes of formate dehydrogenase (2010), Proc. Natl. Acad. Sci. USA, 107, 17974-17979.
Organisms: [Candida] boidinii
Substrates and products: formate + NAD+ -> CO2 + NADH + H+
Cofactors: NAD+
Inhibitors (-): azide (a transition-state analogue inhibitor of FDH)
Names used: FDH

Alissandratos, A.; Kim, H.K.; Matthews, H.; Hennessy, J.E.; Philbrook, A.; Easton, C.J. Clostridium carboxidivorans strain P7T recombinant formate dehydrogenase catalyzes reduction of CO2 to formate (2013), Appl. Environ. Microbiol., 79, 741-744.
Organisms: Clostridium carboxidivorans, Clostridium carboxidivorans P7T
Protein: Ccar_1225 (E2IQB0) [Clostridium carboxidivorans, Clostridium carboxidivorans P7T]
Natural substrates and products: CO2 + NADH <=> formate + NAD+ [Clostridium carboxidivorans, Clostridium carboxidivorans P7T]
Cofactors: NAD+ [Clostridium carboxidivorans]
KM: 0.05 mM for NADH (in 0.1 M sodium phosphate (pH 6.8), at 37°C) [Clostridium carboxidivorans]
kcat: 0.08 s-1 for NADH (in 0.1 M sodium phosphate (pH 6.8), at 37°C) [Clostridium carboxidivorans]
kcat/KM: 1.6 mM-1 s-1 for NADH (in 0.1 M sodium phosphate (pH 6.8), at 37°C) [Clostridium carboxidivorans]
Subunits: x * 80700, SDS-PAGE [Clostridium carboxidivorans]
Molecular weight: 80700 Da (x * 80700, SDS-PAGE) [Clostridium carboxidivorans]
Cloning: expressed in Escherichia coli BL21(DE3) cells [Clostridium carboxidivorans]
Purification: His GraviTrap column chromatography [Clostridium carboxidivorans]
Names used: FDHH [Clostridium carboxidivorans]; formate dehydrogenase H [Clostridium carboxidivorans]

Hoelsch, K.; Suehrer, I.; Heusel, M.; Weuster-Botz, D. Engineering of formate dehydrogenase: synergistic effect of mutations affecting cofactor specificity and chemical stability (2013), Appl. Microbiol. Biotechnol., 97, 2473-2481.
Organisms: Mycolicibacterium vaccae, Mycolicibacterium vaccae N10
Natural substrates and products: CO2 + NADH -> formate + NAD+ [Mycolicibacterium vaccae, Mycolicibacterium vaccae N10]; formate + NAD+ -> CO2 + NADH + H+ [Mycolicibacterium vaccae, Mycolicibacterium vaccae N10]; formate + NADP+ -> CO2 + NADPH (NADP+ is substrate for several mutant enzymes) [Mycolicibacterium vaccae, Mycolicibacterium vaccae N10]
Cofactors: NAD+ [Mycolicibacterium vaccae]
Inhibitors (-): ethyl 4-chloroacetoacetate (the D221G mutant is extremely sensitive to ethyl 4-chloroacetoacetate with half-lives shorter than 6 min) [Mycolicibacterium vaccae]
KM: 0.037 mM for NADP+ (mutant enzyme D221A, in 0.1 M sodium phosphate buffer (pH 7.0), at 22°C) [Mycolicibacterium vaccae]; 0.04 mM for NADP+ (Km above 0.04 mM, wild type enzyme, in 0.1 M sodium phosphate buffer (pH 7.0), at 22°C) [Mycolicibacterium vaccae]; 0.084 mM for NADP+ (mutant enzyme C145S/A198G/D221Q/C255V, in 0.1 M sodium phosphate buffer (pH 7.0), at 22°C) [Mycolicibacterium vaccae]; 0.147 mM for NADP+ (mutant enzyme C145S/A198G/D221Q/C255V, in 0.1 M sodium phosphate buffer (pH 7.0), at 30°C) [Mycolicibacterium vaccae]; 0.24 mM for NADP+ (mutant enzyme D221G/C255V, in 0.1 M sodium phosphate buffer (pH 7.0), at 22°C) [Mycolicibacterium vaccae]; 0.27 mM for NADP+ (mutant enzyme A198G/D221Q, in 0.1 M sodium phosphate buffer (pH 7.0), at 22°C) [Mycolicibacterium vaccae]; 0.31 mM for NADP+ (mutant enzyme D221G, in 0.1 M sodium phosphate buffer (pH 7.0), at 22°C) [Mycolicibacterium vaccae]; 0.39 mM for NADP+ (mutant enzyme D221Q, in 0.1 M sodium phosphate buffer (pH 7.0), at 22°C) [Mycolicibacterium vaccae]; 0.43 mM for NADP+ (mutant enzyme D221S, in 0.1 M sodium phosphate buffer (pH 7.0), at 22°C) [Mycolicibacterium vaccae]; 0.57 mM for NADP+ (mutant enzyme C145S/D221G/C255V, in 0.1 M sodium phosphate buffer (pH 7.0), at 22°C) [Mycolicibacterium vaccae]; 0.59 mM for NADP+ (mutant enzyme C145S/D221Q/C255V, in 0.1 M sodium phosphate buffer (pH 7.0), at 22°C) [Mycolicibacterium vaccae]; 0.74 mM for NADP+ (mutant enzyme C145S/D221A/C255V, in 0.1 M sodium phosphate buffer (pH 7.0), at 22°C) [Mycolicibacterium vaccae]; 0.92 mM for NADP+ (mutant enzyme C145S/D221Q/C255V, in 0.1 M sodium phosphate buffer (pH 7.0), at 30°C) [Mycolicibacterium vaccae]; 1.09 mM for NAD+ (mutant enzyme C145S/D221Q/C255V, in 0.1 M sodium phosphate buffer (pH 7.0), at 30°C) [Mycolicibacterium vaccae]; 2-3 mM for formate (mutant enzyme D221A, in 0.1 M sodium phosphate buffer (pH 7.0), at 22°C) [Mycolicibacterium vaccae]; 4.1 mM for NAD+ (mutant enzyme C145S/A198G/D221Q/C255V, in 0.1 M sodium phosphate buffer (pH 7.0), at 30°C) [Mycolicibacterium vaccae]; 4.2 mM for formate (wild type enzyme, in 0.1 M sodium phosphate buffer (pH 7.0), at 22°C) [Mycolicibacterium vaccae]; 40 mM for formate (mutant enzyme D221G, in 0.1 M sodium phosphate buffer (pH 7.0), at 22°C) [Mycolicibacterium vaccae]; 41 mM for formate (mutant enzyme D221S, in 0.1 M sodium phosphate buffer (pH 7.0), at 22°C) [Mycolicibacterium vaccae]; 46 mM for formate (mutant enzyme D221Q, in 0.1 M sodium phosphate buffer (pH 7.0), at 22°C) [Mycolicibacterium vaccae]; 57 mM for formate (mutant enzyme C145S/D221A/C255V, in 0.1 M sodium phosphate buffer (pH 7.0), at 22°C) [Mycolicibacterium vaccae]; 62 mM for formate (mutant enzyme D221G/C255V, in 0.1 M sodium phosphate buffer (pH 7.0), at 22°C) [Mycolicibacterium vaccae]; 69 mM for formate (mutant enzyme C145S/D221G/C255V, in 0.1 M sodium phosphate buffer (pH 7.0), at 22°C) [Mycolicibacterium vaccae]; 81 mM for formate (mutant enzyme C145S/A198G/D221Q/C255V, in 0.1 M sodium phosphate buffer (pH 7.0), at 22°C) [Mycolicibacterium vaccae]; 83 mM for formate (mutant enzyme C145S/D221Q/C255V, in 0.1 M sodium phosphate buffer (pH 7.0), at 22°C) [Mycolicibacterium vaccae]; 98 mM for formate (mutant enzyme C145S/A198G/D221Q/C255V, in 0.1 M sodium phosphate buffer (pH 7.0), at 30°C) [Mycolicibacterium vaccae]; 113 mM for formate (mutant enzyme C145S/D221Q/C255V, in 0.1 M sodium phosphate buffer (pH 7.0), at 30°C) [Mycolicibacterium vaccae]; 127 mM for formate (mutant enzyme A198G/D221Q, in 0.1 M sodium phosphate buffer (pH 7.0), at 22°C) [Mycolicibacterium vaccae]
kcat: 0.52 s-1 for NADP+ (mutant enzyme D221G, in 0.1 M sodium phosphate buffer (pH 7.0), at 22°C) [Mycolicibacterium vaccae]; 0.55 s-1 for NADP+ (mutant enzyme D221S, in 0.1 M sodium phosphate buffer (pH 7.0), at 22°C) [Mycolicibacterium vaccae]; 0.62 s-1 for NADP+ (mutant enzyme D221G/C255V, in 0.1 M sodium phosphate buffer (pH 7.0), at 22°C) [Mycolicibacterium vaccae]; 0.79 s-1 for NADP+ (mutant enzyme A198G/D221Q, in 0.1 M sodium phosphate buffer (pH 7.0), at 22°C) [Mycolicibacterium vaccae]; 1.04 s-1 for NADP+ (mutant enzyme D221Q, in 0.1 M sodium phosphate buffer (pH 7.0), at 22°C) [Mycolicibacterium vaccae]; 1.05 s-1 for NADP+ (mutant enzyme D221A, in 0.1 M sodium phosphate buffer (pH 7.0), at 22°C) [Mycolicibacterium vaccae]; 1.5 s-1 for NADP+ (mutant enzyme C145S/A198G/D221Q/C255V, in 0.1 M sodium phosphate buffer (pH 7.0), at 22°C) [Mycolicibacterium vaccae]; 1.64 s-1 for NADP+ (mutant enzyme C145S/D221G/C255V, in 0.1 M sodium phosphate buffer (pH 7.0), at 22°C) [Mycolicibacterium vaccae]; 1.91 s-1 for NADP+ (mutant enzyme C145S/D221A/C255V, in 0.1 M sodium phosphate buffer (pH 7.0), at 22°C) [Mycolicibacterium vaccae]; 2.76 s-1 for NADP+ (mutant enzyme C145S/D221Q/C255V, in 0.1 M sodium phosphate buffer (pH 7.0), at 22°C) [Mycolicibacterium vaccae]; 3.08 s-1 for NADP+ (mutant enzyme C145S/A198G/D221Q/C255V, in 0.1 M sodium phosphate buffer (pH 7.0), at 30°C) [Mycolicibacterium vaccae]; 5.18 s-1 for NAD+ (mutant enzyme C145S/A198G/D221Q/C255V, in 0.1 M sodium phosphate buffer (pH 7.0), at 30°C) [Mycolicibacterium vaccae]; 7.89 s-1 for NADP+ (mutant enzyme C145S/D221Q/C255V, in 0.1 M sodium phosphate buffer (pH 7.0), at 30°C) [Mycolicibacterium vaccae]; 8.22 s-1 for NAD+ (mutant enzyme C145S/D221Q/C255V, in 0.1 M sodium phosphate buffer (pH 7.0), at 30°C) [Mycolicibacterium vaccae]
kcat/KM: 1.29 mM-1 s-1 for NADP+ (mutant enzyme D221S, in 0.1 M sodium phosphate buffer (pH 7.0), at 22°C) [Mycolicibacterium vaccae]; 1.69 mM-1 s-1 for NADP+ (mutant enzyme D221G, in 0.1 M sodium phosphate buffer (pH 7.0), at 22°C) [Mycolicibacterium vaccae]; 2.58 mM-1 s-1 for NADP+ (mutant enzyme C145S/D221A/C255V, in 0.1 M sodium phosphate buffer (pH 7.0), at 22°C) [Mycolicibacterium vaccae]; 2.58 mM-1 s-1 for NADP+ (mutant enzyme D221G/C255V, in 0.1 M sodium phosphate buffer (pH 7.0), at 22°C) [Mycolicibacterium vaccae]; 2.67 mM-1 s-1 for NADP+ (mutant enzyme D221Q, in 0.1 M sodium phosphate buffer (pH 7.0), at 22°C) [Mycolicibacterium vaccae]; 2.83 mM-1 s-1 for NADP+ (mutant enzyme D221A, in 0.1 M sodium phosphate buffer (pH 7.0), at 22°C) [Mycolicibacterium vaccae]; 2.88 mM-1 s-1 for NADP+ (mutant enzyme C145S/D221G/C255V, in 0.1 M sodium phosphate buffer (pH 7.0), at 22°C) [Mycolicibacterium vaccae]; 2.94 mM-1 s-1 for NADP+ (mutant enzyme A198G/D221Q, in 0.1 M sodium phosphate buffer (pH 7.0), at 22°C) [Mycolicibacterium vaccae]; 4.68 mM-1 s-1 for NADP+ (mutant enzyme C145S/D221Q/C255V, in 0.1 M sodium phosphate buffer (pH 7.0), at 22°C) [Mycolicibacterium vaccae]; 8.58 mM-1 s-1 for NADP+ (mutant enzyme C145S/D221Q/C255V, in 0.1 M sodium phosphate buffer (pH 7.0), at 30°C) [Mycolicibacterium vaccae]; 17.9 mM-1 s-1 for NADP+ (mutant enzyme C145S/A198G/D221Q/C255V, in 0.1 M sodium phosphate buffer (pH 7.0), at 22°C) [Mycolicibacterium vaccae]; 21 mM-1 s-1 for NADP+ (mutant enzyme C145S/A198G/D221Q/C255V, in 0.1 M sodium phosphate buffer (pH 7.0), at 30°C) [Mycolicibacterium vaccae]
Variants: A198G/D221Q (the mutant has the highest catalytic efficiency (kcat/Km) with NADP+) [Mycolicibacterium vaccae]; C145S/A198G/D221Q/C255V (the mutant confers a high resistance to ethyl 4-chloroacetoacetate (the half-life of this enzyme in 4 and 20 mM ethyl 4-chloroacetoacetate is over 200 h and 172 h, respectively) and shows 6fold enhanced catalytic efficiency with NADP+ compared to the wild type enzyme) [Mycolicibacterium vaccae]; C145S/D221A/C255V (the mutant has the lowest Km for formate) [Mycolicibacterium vaccae]; C145S/D221Q/C255V (the mutant shows the highest specific activity for a NADP+-accepting enzyme) [Mycolicibacterium vaccae]; D221A (the mutant shows catalytic efficiency with NADP+ as compared to the wild type enzyme) [Mycolicibacterium vaccae]; D221G (the mutant is extremely sensitive to ethyl 4-chloroacetoacetate with half-lives shorter than 6 min) [Mycolicibacterium vaccae]; D221G/C255V (the mutant is inhibited by NADP+ (Ki of 15 mM)) [Mycolicibacterium vaccae]; D221Q (the mutant shows catalytic efficiency with NADP+ compared to the wild type enzyme) [Mycolicibacterium vaccae]; D221S (the mutant shows catalytic efficiency with NADP+ as compared to the wild type enzyme) [Mycolicibacterium vaccae]
Cloning: expressed in Escherichia coli BL21(DE3) cells [Mycolicibacterium vaccae]
Purification: HisTrap column chromatography [Mycolicibacterium vaccae]
Names used: FDH [Mycolicibacterium vaccae]

Yu, S.; Zhu, L.; Zhou, C.; An, T.; Zhang, T.; Jiang, B.; Mu, W. Promising properties of a formate dehydrogenase from a methanol-assimilating yeast Ogataea parapolymorpha DL-1 in His-tagged form (2013), Appl. Microbiol. Biotechnol., 98, 1621-1630.
Organisms: Ogataea angusta, Ogataea angusta DL-1
Protein: FMDH (P33677) (formerly Ogataea parapolymorpha) [Ogataea angusta, Ogataea angusta DL-1]
Natural substrates and products: formate + NAD+ -> CO2 + NADH + H+ [Ogataea angusta, Ogataea angusta DL-1]
Cofactors: NAD+ [Ogataea angusta]
Metals and ions: Ca2+ (1 mM Ca2+ improves the enzyme activity by 77%) [Ogataea angusta]; Co2+ (1 mM Co2+ improves the enzyme activity by 46%) [Ogataea angusta]; Mn2+, Ba2+, and Mg2+ do not significantly change the enzyme activity [Ogataea angusta]
Inhibitors (-): Cu2+ (1 mM Cu2+ inhibits the enzyme activity by 79%) [Ogataea angusta]; Ni2+ (1 mM Ni2+ inhibits the enzyme activity by 28%) [Ogataea angusta]
KM: 0.083 mM for NAD+ (at pH 6.5 and 30°C) [Ogataea angusta]; 0.82 mM for formate (at pH 6.5 and 30°C) [Ogataea angusta]
kcat: 2.32 s-1 for formate (at pH 6.5 and 30°C) [Ogataea angusta]
kcat/KM: 2.83 mM-1 s-1 for formate (at pH 6.5 and 30°C) [Ogataea angusta]
Subunits: homodimer (2 * 40000, SDS-PAGE) [Ogataea angusta]; homodimer (2 * 39994, calculated from amino acid sequence) [Ogataea angusta]
Molecular weight: 39994 Da (2 * 39994, calculated from amino acid sequence) [Ogataea angusta]; 40000 Da (2 * 40000, SDS-PAGE) [Ogataea angusta]; 78000 Da (native enzyme, gel filtration) [Ogataea angusta]
pH optimum: 6-7 [Ogataea angusta]
pH range: 6-8 (the enzyme displays a relatively wide pH spectrum and shows more than 98% of relative activity from pH 6.0 to 7.0 and still has 81 and 75% of relative activity under pH 7.5 and 8.0, respectively) [Ogataea angusta]
Temperature optimum: 65 °C [Ogataea angusta]
Temperature range: 60-70 °C (the enzyme has more than 70% of relative activity when the temperature is between 60 and 70°C, but the enzyme activity decreases abruptly when the temperature is controlled below 60°C or above 70 °C) [Ogataea angusta]
Thermal stability: 40-60 °C (the enzyme retains 93, 88, 83, and 71% of its initial activity after 4 h of exposure at 40, 50, 55, and 60 °C, respectively) [Ogataea angusta]
Organic solvents: dimethyl sulfoxide (the enzyme activity almost does not decrease after incubation in 20% (v/v) dimethyl sulfoxide) [Ogataea angusta]; n-Butanol (the enzyme activity almost does not decrease after incubation in 20% (v/v) n-butanol) [Ogataea angusta]; n-hexane (the enzyme activity almost does not decrease after incubation in 20% (v/v) n-hexane) [Ogataea angusta]
Cloning: expressed in Escherichia coli BL21(DE3) cells [Ogataea angusta]
Purification: nickel chelating Sepharose column chromatography [Ogataea angusta]
Names used: FDH [Ogataea angusta]

Bekhouche, M.; Blum, L.; Doumeche, B. Ionic liquid-inspired cations covalently bound to formate dehydrogenase improve its stability and activity in ionic liquids (2011), ChemCatChem, 3, 875-882.
Organisms: [Candida] boidinii
Natural substrates and products: formate + NAD+ <=> CO2 + NADH + H+
Cofactors: NAD+
Inhibitors (-): 1-methyl-3-methylimidazolium dimethylphosphate (adding more than 40% (v/v) of 1-methyl-3-methylimidazolium dimethylphosphate inactivates formate dehydrogenase. In the presence of 30% (v/v) 1-methyl-3-methylimidazolium dimethylphosphate, the catalytic efficiency of the wild type enzyme is reduced by 2.8fold)
KM: 0.043 mM for NAD+ (wild type enzyme, in the absence of 1-methyl-3-methylimidazolium dimethylphosphate, in 50 mM carbonate buffer, pH 9.7, at 30°C); 0.177 mM for NAD+ (wild type enzyme, in the presence of 30% (v/v) 1-methyl-3-methylimidazolium dimethylphosphate, in 50 mM carbonate buffer, pH 9.7, at 30°C)
kcat: 890 s-1 for NAD+ (wild type enzyme, in the absence of 1-methyl-3-methylimidazolium dimethylphosphate, in 50 mM carbonate buffer, pH 9.7, at 30°C); 1300 s-1 for NAD+ (wild type enzyme, in the presence of 30% (v/v) 1-methyl-3-methylimidazolium dimethylphosphate, in 50 mM carbonate buffer, pH 9.7, at 30°C)
kcat/KM: 7333 mM-1 s-1 for NAD+ (wild type enzyme, in the presence of 30% (v/v) 1-methyl-3-methylimidazolium dimethylphosphate, in 50 mM carbonate buffer, pH 9.7, at 30°C); 20600 mM-1 s-1 for NAD+ (wild type enzyme, in the absence of 1-methyl-3-methylimidazolium dimethylphosphate, in 50 mM carbonate buffer, pH 9.7, at 30°C)
Names used: FDH

Ding, H.T.; Liu, D.F.; Li, Z.L.; Du, Y.Q.; Xu, X.H.; Zhao, Y.H. Characterization of a thermally stable and organic solvent-adaptative NAD+-dependent formate dehydrogenase from Bacillus sp. F1 (2011), J. Appl. Microbiol., 111, 1075-1085.
Organisms: Bacillus sp. (in: Bacteria), Bacillus sp. (in: Bacteria) F1
Protein: D6CJK0 [Bacillus sp. (in: Bacteria), Bacillus sp. (in: Bacteria) F1]
Natural substrates and products: formate + NAD+ -> CO2 + NADH + H+ (the enzyme shows strict substrate specificity for formate) [Bacillus sp. (in: Bacteria), Bacillus sp. (in: Bacteria) F1]; formate + NADP+ -> CO2 + NADPH [Bacillus sp. (in: Bacteria), Bacillus sp. (in: Bacteria) F1]; the enzyme shows no activity when methanol, ethanol, formaldehyde, sodium acetate, sodium malate, sodium oxalate, sodium lactate, sodium succinate, sodium citrate and sodium nitrate are used as the sole substrate [Bacillus sp. (in: Bacteria), Bacillus sp. (in: Bacteria) F1]
Cofactors: NAD+ (preferred cofactor) [Bacillus sp. (in: Bacteria)]; NADP+ [Bacillus sp. (in: Bacteria)]
Metals and ions: Ca2+ (the enzyme activity is increased 13.8% over the control by 1 mM Ca2+) [Bacillus sp. (in: Bacteria)]; Co2+ (the enzyme activity is increased 9.8% over the control by 1 mM Co2+) [Bacillus sp. (in: Bacteria)]; Fe2+ (the enzyme activity is increased 49.4% over the control by 1 mM Fe2+) [Bacillus sp. (in: Bacteria)]; K+ (the enzyme activity is increased 6.7% over the control by 1 mM K+) [Bacillus sp. (in: Bacteria)]; Li+ (the enzyme activity is increased 13.8% over the control by 1 mM Li+) [Bacillus sp. (in: Bacteria)]; Mg2+ (the enzyme activity is increased 7.6% over the control by 1 mM Mg2+) [Bacillus sp. (in: Bacteria)]; Mn2+ (the enzyme activity is increased 29.8% over the control by 1 mM Mn2+) [Bacillus sp. (in: Bacteria)]
Activators (+): EDTA (the enzyme activity is increased 12% over the control by 1 mM EDTA) [Bacillus sp. (in: Bacteria)]
Inhibitors (-): Cd2+ (complete inhibition at 1 mM) [Bacillus sp. (in: Bacteria)]; Cu2+ (94.2% inhibition at 1 mM) [Bacillus sp. (in: Bacteria)]; Fe3+ (83.5% inhibition at 1 mM) [Bacillus sp. (in: Bacteria)]; no notable effect on the enzyme activity is observed when adding NH4+ or HPO2- [Bacillus sp. (in: Bacteria)]; Ni2+ (12.4% inhibition at 1 mM) [Bacillus sp. (in: Bacteria)]; Zn2+ (55.5% inhibition at 1 mM) [Bacillus sp. (in: Bacteria)]
KM: 0.091 mM for NAD+ (in 100 mM Tris-HCl (pH 7.0), at 30°C) [Bacillus sp. (in: Bacteria)]; 3.5 mM for NADP+ (in 100 mM Tris-HCl (pH 7.0), at 30°C) [Bacillus sp. (in: Bacteria)]; 19.6 mM for formate (with NAD+ as cosubstrate, in 100 mM Tris-HCl (pH 7.0), at 30°C) [Bacillus sp. (in: Bacteria)]; 39.1 mM for formate (with NADP+ as cosubstrate, in 100 mM Tris-HCl (pH 7.0), at 30°C) [Bacillus sp. (in: Bacteria)]
kcat: 1.07 s-1 for NADP+ (in 100 mM Tris-HCl (pH 7.0), at 30°C) [Bacillus sp. (in: Bacteria)]; 6.67 s-1 for NAD+ (in 100 mM Tris-HCl (pH 7.0), at 30°C) [Bacillus sp. (in: Bacteria)]
kcat/KM: 0.306 mM-1 s-1 for NADP+ (in 100 mM Tris-HCl (pH 7.0), at 30°C) [Bacillus sp. (in: Bacteria)]; 73.3 mM-1 s-1 for NAD+ (in 100 mM Tris-HCl (pH 7.0), at 30°C) [Bacillus sp. (in: Bacteria)]
Specific activity: 6.03 µmol/min/mg (purified enzyme, in 100 mM Tris-HCl (pH 7.0), at 30°C) [Bacillus sp. (in: Bacteria)]
Subunits: homodimer (2 * 45000, SDS-PAGE) [Bacillus sp. (in: Bacteria)]; homodimer (2 * 44000, calculated from amino acid sequence) [Bacillus sp. (in: Bacteria)]
Molecular weight: 44000 Da (2 * 44000, calculated from amino acid sequence) [Bacillus sp. (in: Bacteria)]; 45000 Da (2 * 45000, SDS-PAGE) [Bacillus sp. (in: Bacteria)]
pH optimum: 6 [Bacillus sp. (in: Bacteria)]
pH range: 5.5-9.5 (the specific activity at pH ranging from 5.5 to 9.5 is always more than 77% of the maximum activity) [Bacillus sp. (in: Bacteria)]
Temperature optimum: 50 °C [Bacillus sp. (in: Bacteria)]
Temperature range: 25-60 °C (enzyme activity increases linearly from 25 to 50°C and reaches the highest at 50°C. The enzyme activity at temperatures ranging from 35 to 60°C is always more than 60% of the maximum activity) [Bacillus sp. (in: Bacteria)]
pI: 6.9 (calculated from amino acid sequence) [Bacillus sp. (in: Bacteria)]
pH stability: 4.5-10.5 (the enzyme retains more than 80% of the activities after incubating in buffers with different pH ranging from 4.5 to 10.5 for 1 h) [Bacillus sp. (in: Bacteria)]
Thermal stability: 50-60 °C (the enzyme is stable at temperatures below 55°C for 30 min and retains 71% of the initial activity after incubation at 60°C for 30 min. The half-life at 60°C is 52.9 min) [Bacillus sp. (in: Bacteria)]
Organic solvents: 3-methyl-1-butanol (the enzyme retains 87% of the initial activity after incubating in 60% (v/v) 3-methyl-1-butanol for 1 h) [Bacillus sp. (in: Bacteria)]; Acetone (the enzyme retains nearly 100% of the initial activity after incubating with up to 60% (v/v) acetone) [Bacillus sp. (in: Bacteria)]; dimethyl sulfoxide (the enzyme retains nearly 100% of the initial activity after incubating with up to 20% (v/v) dimethyl sulfoxide) [Bacillus sp. (in: Bacteria)]; Ethanol (the enzyme retains nearly 100% of the initial activity after incubating with up to 20% (v/v) ethanol) [Bacillus sp. (in: Bacteria)]; isopropanol (the enzyme retains nearly 100% of the initial activity after incubating with up to 60% (v/v) isopropanol) [Bacillus sp. (in: Bacteria)]; Methanol (the enzyme retains nearly 100% of the initial activity after incubating with up to 10% (v/v) methanol) [Bacillus sp. (in: Bacteria)]; n-hexane (the enzyme retains nearly 100% of the initial activity after incubating with up to 20% (v/v) n-hexane) [Bacillus sp. (in: Bacteria)]
Cloning: expressed in Escherichia coli BL21(DE3) cells [Bacillus sp. (in: Bacteria)]
Purification: Ni-NTA resin column chromatography [Bacillus sp. (in: Bacteria)]
Names used: FDH [Bacillus sp. (in: Bacteria)]; NAD+-dependent formate dehydrogenase [Bacillus sp. (in: Bacteria)]